Pdlim7 (MGI:MGI:1914649)
Organism: Mus musculus
Type: Gene Ontology causal activity model

Annotated activities:
- Pdlim7 acts causally upstream of or within actin cytoskeleton organization [physical interaction: PMID 15946664]
- Pdlim7 has protein binding; input Sh2b2 [physical interaction: PMID 15946664]
Other statements:
- Pdlim7 (located in cytoplasm) [direct assay: PMID 15946664]
- Pdlim7 (located in ruffle) [direct assay: PMID 15946664]
- Pdlim7 (located in stress fiber) [direct assay: PMID 15946664]